Curated chemical-gene interactions, Comparative Toxicogenomics Database
Organism: Rattus norvegicus

Effects on cell and tissue processes:
- the compound inhibits the reaction [Arachidonic Acid results in decreased cell population proliferation], in Colon (PMID 6436837)

Compound: azo analog I (MeSH C015014)
